ModelSEED biochemistry: compounds

Undecaprenyl-diphospho-N-acetylmuramoyl-(N-acetylglucosamine)-L-alanyl-gamma-D-glutamyl-L-lysyl-(L-alanyl-L-alanyl)-D-alanyl-D-alanine (cpd17674): formula C100H163N10O28P2, charge -3; SMILES CC(=O)N[C@H]1[C@H](O[C@H]2[C@H](O[C@H](C)C(=O)N[C@@H](C)C(=O)N[C@H](CCC(=O)N[C@@H](CCCCNC(=O)[C@H](C)NC(=O)[C@H](C)[NH3+])C(=O)N[C@H](C)C(=O)N[C@H](C)C(=O)[O-])C(=O)[O-])[C@@H](NC(C)=O)[C@@H](OP(=O)([O-])OP(=O)([O-])OC/C=C(/C)CC/C=C(/C)CC/C=C(/C)CC/C=C(/C)CC/C=C(/C)CC/C=C(/C)CC/C=C(/C)CC/C=C(/C)CC/C=C(\C)CC/C=C(\C)CCC=C(C)C)O[C@@H]2CO)O[C@H](CO)[C@@H](O)[C@@H]1O; InChIKey UHVZHKZFXLAOQF-BMLJGQHCSA-K; KEGG C17549; reaction: L-Alanyl-tRNA + Undecaprenyl-diphospho-N-acetylmuramoyl-(N-acetylglucosamine)-L-alanyl-gamma-D-glutamyl-L-lysyl-(L-alanyl)-D-alanyl-D-alanine <=> H+ + tRNA(Ala) + Undecaprenyl-diphospho-N-acetylmuramoyl-(N-acetylglucosamine)-L-alanyl-gamma-D-glutamyl-L-lysyl-(L-alanyl-L-alanyl)-D-alanyl-D-alanine (rxn14219)
Condurango glycoside A (cpd17678): formula C53H78O17, charge 0; SMILES CO[C@H]1[C@@H](O)[C@H](O[C@@H]2[C@@H](C)O[C@@H](O[C@H]3[C@@H](OC)C[C@H](O[C@H]4CC[C@@]5(C)[C@@H](CC[C@@H]6[C@@H]5[C@H](OC(C)=O)[C@@H](OC(=O)/C=C/c5ccccc5)[C@]5(C)[C@@H](C(C)=O)CC[C@]65O)C4)O[C@@H]3C)C[C@H]2OC)O[C@H](C)[C@H]1O; InChIKey ZKWQLHAAXWFVPF-BZBRNGFYSA-N; KEGG C17553
Icariin (cpd17680): formula C33H40O15, charge 0; SMILES COc1ccc(-c2oc3c(CC=C(C)C)c(O[C@@H]4O[C@H](CO)[C@@H](O)[C@H](O)[C@H]4O)cc(O)c3c(=O)c2O[C@@H]2O[C@@H](C)[C@H](O)[C@@H](O)[C@H]2O)cc1; InChIKey TZJALUIVHRYQQB-XLRXWWTNSA-N; KEGG C17555; MetaCyc CPD-21620
Lonicerin (cpd17681): formula C21H27N2O4, charge 1; SMILES C/C=C1\C[NH2+]C2CC1C(CO)(C(=O)OC)C13CCOC21Nc1ccccc13; InChIKey OQJSSGHGITUGKL-QLKAYGNNSA-O; KEGG C17557
Multinoside A (cpd17686): formula C27H29O16, charge -1; SMILES C[C@@H]1O[C@@H](Oc2c(-c3ccc(O)c(O)c3)oc3cc([O-])cc(O)c3c2=O)[C@H](O)[C@H](O)[C@H]1O[C@@H]1O[C@H](CO)[C@@H](O)[C@H](O)[C@H]1O; InChIKey CAENGMLSMONNBU-QLYOBGCHSA-M; KEGG C17563
Zizybeoside I (cpd17687): formula C19H28O11, charge 0; SMILES OC[C@H]1O[C@@H](O[C@H]2[C@H](OCc3ccccc3)O[C@H](CO)[C@@H](O)[C@@H]2O)[C@H](O)[C@@H](O)[C@@H]1O; InChIKey WKXRKKUZTXIFJY-UELUTJGDSA-N; KEGG C17564
Zizybeoside II (cpd17688): formula C25H38O16, charge 0; SMILES OC[C@@H]1O[C@@H](O[C@H]2[C@H](OCc3ccccc3)O[C@H](CO)[C@@H](O)[C@@H]2O[C@@H]2O[C@H](CO)[C@@H](O)[C@H](O)[C@H]2O)[C@@H](O)[C@H](O)[C@H]1O; InChIKey BEDWWZCYHCGAKV-NERULQDISA-N; KEGG C17565
Coixenolide (cpd17689): formula C38H70O4, charge 0; SMILES CCCCCC/C=C\CCCCCCCC(=O)O[C@H](C)[C@H](C)OC(=O)CCCCCCCCC/C=C/CCCCCC; InChIKey DPQCZNIGGNJGTD-MVCBGFDASA-N; KEGG C17566
Lotusine (cpd17690): formula C19H24NO3, charge 1; SMILES COc1cc2c(cc1O)CC[N+](C)(C)[C@@H]2Cc1ccc(O)cc1; InChIKey ZKTMLINFIQCERN-QGZVFWFLSA-O; synonyms (-)-Lotusine; D-(-)-Lotusine; KEGG C17567
5'-Hydroxystreptomycin (cpd17692): formula C21H42N7O13, charge 3; SMILES C[NH2+][C@@H]1[C@H](O[C@H]2[C@H](O[C@H]3[C@H](O)[C@@H](O)[C@H]([NH+]=C(N)N)[C@@H](O)[C@@H]3[NH+]=C(N)N)O[C@@H](CO)[C@]2(O)C=O)O[C@@H](CO)[C@H](O)[C@H]1O; InChIKey OFNXOACBUMGOPC-HZYVHMACSA-Q; KEGG C17571
Bluensidine 6-phosphate (cpd17693): formula C8H16N4O9P, charge -1; SMILES NC(=[NH2+])N[C@H]1[C@H](O)[C@@H](OC(N)=O)[C@H](O)[C@@H](O)[C@@H]1OP(=O)([O-])[O-]; InChIKey YIKQEDKIDOHFKU-NCGNNJKGSA-M; KEGG C17572
Bluensomycin (cpd17694): formula C21H41N5O14, charge 2; SMILES C[NH2+][C@@H]1[C@H](O[C@H]2[C@H](O[C@H]3[C@H](O)[C@@H](O)[C@H](OC(N)=O)[C@@H](O)[C@@H]3[NH+]=C(N)N)O[C@@H](C)[C@]2(O)CO)O[C@@H](CO)[C@H](O)[C@H]1O; InChIKey RQLDKUSQKQMFCN-AEXVNIBOSA-P; KEGG C17573
2-epi-Streptamine (cpd17695): formula C6H15N2O4, charge 1; SMILES N[C@H]1[C@@H](O)[C@@H]([NH3+])[C@H](O)[C@@H](O)[C@@H]1O; InChIKey ANLMVXSIPASBFL-MBWODLHSSA-O; KEGG C17574
Actinamine (cpd17696): formula C8H19N2O4, charge 1; SMILES CN[C@H]1[C@@H](O)[C@@H]([NH2+]C)[C@H](O)[C@@H](O)[C@@H]1O; InChIKey QRJMLIPXTTYRMQ-SYJWXDLUSA-O; synonyms Spectinamine; KEGG C17575
3-Keto-scyllo-inosamine (cpd17697): formula C6H12NO5, charge 1; SMILES [NH3+][C@H]1[C@H](O)[C@@H](O)[C@H](O)C(=O)[C@@H]1O; InChIKey QLDKHEMAGFIRMK-URDJKYRMSA-O; KEGG C17576
myo-Inosose-5 (cpd17698): formula C6H10O6, charge 0; SMILES O=C1[C@@H](O)[C@H](O)[C@H](O)[C@H](O)[C@H]1O; InChIKey VYEGBDHSGHXOGT-BWWDGMNMSA-N; KEGG C17577
neo-Inosamine-2 (cpd17699): formula C6H14NO5, charge 1; SMILES [NH3+][C@H]1[C@@H](O)[C@H](O)[C@H](O)[C@H](O)[C@H]1O; InChIKey JXAOTICXQLILTC-WJVUKCJRSA-O; synonyms 2L-2-Amino-2-deoxy-neo-inositol; KEGG C17578
Hygromycin A (cpd17700): formula C23H29NO12, charge 0; SMILES CC(=O)[C@H]1O[C@@H](Oc2ccc(/C=C(\C)C(=O)N[C@@H]3[C@H](O)[C@@H](O)[C@H]4OCO[C@H]4[C@@H]3O)cc2O)[C@@H](O)[C@@H]1O; InChIKey YQYJSBFKSSDGFO-IIHALWDASA-N; KEGG C17579
Uncarine A (cpd17713): formula C21H25N2O4, charge 1; SMILES COC(=O)C1=CO[C@H](C)[C@H]2C[NH+]3CC[C@@]4(C(=O)Nc5ccccc54)[C@@H]3C[C@H]12; InChIKey JMIAZDVHNCCPDM-DQDWJNSRSA-O; KEGG C17593
Uncarine B (cpd17714): formula C21H25N2O4, charge 1; SMILES COC(=O)C1=CO[C@H](C)[C@H]2C[NH+]3CC[C@]4(C(=O)Nc5ccccc54)[C@@H]3C[C@H]12; InChIKey JMIAZDVHNCCPDM-XJKYNJMSSA-O; synonyms Formosamine; KEGG C17594
Uncarine C (cpd17715): formula C21H25N2O4, charge 1; SMILES COC(=O)C1=CO[C@@H](C)[C@@H]2C[NH+]3CC[C@]4(C(=O)Nc5ccccc54)[C@@H]3C[C@H]12; InChIKey JMIAZDVHNCCPDM-QLMFUGSGSA-O; KEGG C17595
Uncarine D (cpd17716): formula C21H25N2O4, charge 1; SMILES COC(=O)C1=CO[C@@H](C)[C@@H]2C[NH+]3CC[C@@]4(C(=O)Nc5ccccc54)[C@H]3C[C@H]12; InChIKey JMIAZDVHNCCPDM-ZUNJVLJPSA-O; synonyms Speciophylline; KEGG C17596
Uncarine E (cpd17717): formula C21H25N2O4, charge 1; SMILES COC(=O)C1=CO[C@@H](C)[C@@H]2C[NH+]3CC[C@@]4(C(=O)Nc5ccccc54)[C@@H]3C[C@H]12; InChIKey JMIAZDVHNCCPDM-PFDNRQJHSA-O; KEGG C17597
Uncarine F (cpd17718): formula C21H25N2O4, charge 1; SMILES COC(=O)C1=CO[C@@H](C)[C@@H]2C[NH+]3CC[C@]4(C(=O)Nc5ccccc54)[C@H]3C[C@H]12; InChIKey JMIAZDVHNCCPDM-PMJXBNNDSA-O; KEGG C17598
Methylarbutin (cpd17719): formula C13H18O7, charge 0; SMILES COc1ccc(O[C@@H]2O[C@H](CO)[C@@H](O)[C@H](O)[C@H]2O)cc1; InChIKey SIXFVXJMCGPTRB-UJPOAAIJSA-N; KEGG C17599
Multiflorin B (cpd17720): formula C27H29O15, charge -1; SMILES C[C@@H]1O[C@@H](Oc2c(-c3ccc(O)cc3)oc3cc([O-])cc(O)c3c2=O)[C@H](O)[C@H](O)[C@H]1O[C@@H]1O[C@H](CO)[C@@H](O)[C@H](O)[C@H]1O; InChIKey ZCSDEGFPWXFQLB-WRHRXROUSA-M; KEGG C17600
Butenolide (cpd17721): formula C4H4O2, charge 0; SMILES O=C1C=CCO1; InChIKey VIHAEDVKXSOUAT-UHFFFAOYSA-N; synonyms 2(5H)-Furanone; gamma-Crotonolactone; KEGG C17601
2(3H)-Furanone (cpd17722): formula C4H3O2, charge -1; SMILES [O-]c1ccco1; InChIKey ICGWWCLWBPLPDF-UHFFFAOYSA-M; synonyms alpha-Crotonolactone; KEGG C17602
Kikkanol A (cpd17723): formula C15H26O3, charge 0; SMILES C=C1CC[C@@H](O)[C@]2(C)CC[C@@H](C(C)C)[C@@H](O)[C@@]12O; InChIKey NFDGWGXWJZESMB-QRTUWBSPSA-N; KEGG C17603
Kikkanol B (cpd17724): formula C15H24O2, charge 0; SMILES CC(C)[C@H]1C=C2C(CO)=CC[C@@H](O)[C@]2(C)CC1; InChIKey LDJXWXVSJIWCST-KCPJHIHWSA-N; KEGG C17604
Kikkanol C (cpd17725): formula C15H24O3, charge 0; SMILES CC(C)[C@@H]1C[C@H]2C(C=O)=CCC[C@]2(C)[C@H](O)[C@@H]1O; InChIKey KAQCTOHOWHIWCT-AHDPXTMNSA-N; KEGG C17605
Kikkanol D (cpd17726): formula C15H26O3, charge 0; SMILES C=C1CC/C=C(/CO)CC[C@@H](C(C)C)[C@@H](O)[C@@H]1O; InChIKey DXLKOOQBJKRNLJ-AZTPNKIGSA-N; KEGG C17606
Kikkanol E (cpd17727): formula C15H24O3, charge 0; SMILES C=C1CC/C=C(/C=O)CC[C@@H](C(C)C)[C@@H](O)[C@@H]1O; InChIKey PCRVESNDQGVHLI-AZTPNKIGSA-N; KEGG C17607
Kikkanol F (cpd17728): formula C15H26O3, charge 0; SMILES C=C1CC/C=C(\CO)CC[C@@H](C(C)C)[C@@H](O)[C@@H]1O; InChIKey DXLKOOQBJKRNLJ-INYXVGHSSA-N; KEGG C17608
Chrysantherol (cpd17729): formula C15H22O2, charge 0; SMILES C=C(C)C1CCC2(C)CCC3OC1C2(O)C3=C; InChIKey IMIAOSAKRWYJIZ-UHFFFAOYSA-N; KEGG C17609
Chrysanthetriol (cpd17730): formula C15H26O3, charge 0; SMILES C=C1CC[C@@H](C(C)(C)O)C[C@H](O)C(=C)CC[C@@H]1O; InChIKey ZJQHXIIOVKOVID-RDBSUJKOSA-N; KEGG C17610
Chrysanthemol (cpd17731): formula C10H18O, charge 0; SMILES CC(C)=CC1C(CO)C1(C)C; InChIKey HIPIENNKVJCMAP-UHFFFAOYSA-N; KEGG C17611
Indicumenone (cpd17732): formula C15H24O3, charge 0; SMILES CC1=CC[C@H](C(C)(O)C/C=C/C(C)(C)O)CC1=O; InChIKey PJTUFUCFUDAEPU-YYTFBVJBSA-N; KEGG C17612
1-Octen-3-ol-3-o-beta-D-xylopyranosyl(1->6)-beta-D-glucopyranoside (cpd17733): formula C19H34O10, charge 0; SMILES C=CC(CCCCC)O[C@@H]1O[C@H](CO[C@@H]2OC[C@@H](O)[C@H](O)[C@H]2O)[C@@H](O)[C@H](O)[C@H]1O; InChIKey VXNMHZVTDWLWRX-ZNGULQCWSA-N; KEGG C17614
Kukoamine A (cpd17734): formula C28H44N4O6, charge 2; SMILES O=C(CCc1ccc(O)c(O)c1)NCCC[NH2+]CCCC[NH2+]CCCNC(=O)CCc1ccc(O)c(O)c1; InChIKey IOLDDENZPBFBHV-UHFFFAOYSA-P; KEGG C17615
Kukoamine B (cpd17735): formula C28H44N4O6, charge 2; SMILES [NH3+]CCCN(CCCC[NH2+]CCCNC(=O)CCc1ccc(O)c(O)c1)C(=O)CCc1ccc(O)c(O)c1; InChIKey IWRAOCFRRTWUDF-UHFFFAOYSA-P; KEGG C17616
Kukoamine C (cpd17736): formula C28H44N4O6, charge 2; SMILES [NH3+]CCCN(CCCCN(CCC[NH3+])C(=O)CCc1ccc(O)c(O)c1)C(=O)CCc1ccc(O)c(O)c1; InChIKey MRBLTJLKQIHRTP-UHFFFAOYSA-P; KEGG C17617
Kukoamine D (cpd17737): formula C28H44N4O6, charge 2; SMILES [NH3+]CCC[NH2+]CCCCN(CCCNC(=O)CCc1ccc(O)c(O)c1)C(=O)CCc1ccc(O)c(O)c1; InChIKey VZOUDULKCUBJHR-UHFFFAOYSA-P; KEGG C17618
10-(beta-Dimethylaminopropionyl)phenothiazine (cpd17738): formula C17H19N2OS, charge 1; SMILES CC(C(=O)N1c2ccccc2Sc2ccccc21)[NH+](C)C; InChIKey POZJNEBUHLZROM-UHFFFAOYSA-O; KEGG C17619
Epomediol (cpd17739): formula C10H18O3, charge 0; SMILES CC1(C)OC2(C)C(O)CC1CC2O; InChIKey JSNQSLSBBZFGBM-UHFFFAOYSA-N; synonyms 2,6-Dihydroxycineol; KEGG C17620
Procyanidin C1 (cpd17742): formula C45H38O18, charge 0; SMILES Oc1cc(O)c2c(c1)O[C@H](c1ccc(O)c(O)c1)[C@H](O)[C@H]2c1c(O)cc(O)c2c1O[C@H](c1ccc(O)c(O)c1)[C@H](O)[C@H]2c1c(O)cc(O)c2c1O[C@H](c1ccc(O)c(O)c1)[C@H](O)C2; InChIKey MOJZMWJRUKIQGL-XILRTYJMSA-N; synonyms Cinnamtannin A1; Proanthocyanidin C1; KEGG C17624
Cinnamtannin A2 (cpd17743): formula C60H50O24, charge 0; SMILES Oc1cc(O)c2c(c1)O[C@H](c1ccc(O)c(O)c1)[C@H](O)[C@H]2c1c(O)cc(O)c2c1O[C@H](c1ccc(O)c(O)c1)[C@H](O)[C@H]2c1c(O)cc(O)c2c1O[C@H](c1ccc(O)c(O)c1)[C@H](O)[C@H]2c1c(O)cc(O)c2c1O[C@H](c1ccc(O)c(O)c1)[C@H](O)C2; InChIKey QFLMUASKTWGRQE-JNIIMKSASA-N; KEGG C17625
Cinnamtannin A3 (cpd17744): formula C75H62O30, charge 0; SMILES Oc1cc(O)c2c(c1)O[C@H](c1ccc(O)c(O)c1)[C@H](O)[C@H]2c1c(O)cc(O)c2c1O[C@H](c1ccc(O)c(O)c1)[C@H](O)[C@H]2c1c(O)cc(O)c2c1O[C@H](c1ccc(O)c(O)c1)[C@H](O)[C@H]2c1c(O)cc(O)c2c1O[C@H](c1ccc(O)c(O)c1)[C@H](O)[C@H]2c1c(O)cc(O)c2c1O[C@H](c1ccc(O)c(O)c1)[C@H](O)C2; InChIKey QRFZGLTZLZZHCM-NWYMYRDLSA-N; KEGG C17626
Cinnamtannin B2 (cpd17745): formula C60H48O24, charge 0; SMILES Oc1cc(O)c2c(c1)O[C@H](c1ccc(O)c(O)c1)[C@H](O)[C@H]2c1c(O)cc(O)c2c1O[C@@]1(c3ccc(O)c(O)c3)Oc3cc(O)c4c(c3[C@@H]2[C@H]1O)O[C@H](c1ccc(O)c(O)c1)[C@H](O)[C@H]4c1c(O)cc(O)c2c1O[C@H](c1ccc(O)c(O)c1)[C@H](O)C2; InChIKey QRQAODSINXAOBF-UKTWWWBFSA-N; KEGG C17629
Cinnamtannin A4 (cpd17746): formula C90H74O36, charge 0
Cinnamtannin B1 (cpd17747): formula C45H36O18, charge 0; SMILES Oc1cc(O)c2c(c1)O[C@@]1(c3ccc(O)c(O)c3)Oc3cc(O)c4c(c3[C@@H]2[C@H]1O)O[C@H](c1ccc(O)c(O)c1)[C@H](O)[C@H]4c1c(O)cc(O)c2c1O[C@H](c1ccc(O)c(O)c1)[C@H](O)C2; InChIKey BYSRPHRKESMCPO-LQNPQWRQSA-N; KEGG C17631
Cinnamtannin D1 (cpd17748): formula C45H36O18, charge 0; SMILES Oc1cc(O)c2c(c1)O[C@@]1(c3ccc(O)c(O)c3)Oc3cc(O)c4c(c3[C@@H]2[C@H]1O)O[C@H](c1ccc(O)c(O)c1)[C@H](O)[C@H]4c1c(O)cc(O)c2c1O[C@H](c1ccc(O)c(O)c1)[C@@H](O)C2; InChIKey BYSRPHRKESMCPO-HMQYECKYSA-N; KEGG C17632
Cinnamtannin D2 (cpd17749): formula C60H48O24, charge 0; SMILES Oc1cc(O)c2c(c1)O[C@H](c1ccc(O)c(O)c1)[C@H](O)[C@H]2c1c(O)cc(O)c2c1O[C@@]1(c3ccc(O)c(O)c3)Oc3cc(O)c4c(c3[C@@H]2[C@H]1O)O[C@H](c1ccc(O)c(O)c1)[C@H](O)[C@H]4c1c(O)cc(O)c2c1O[C@H](c1ccc(O)c(O)c1)[C@@H](O)C2; InChIKey QRQAODSINXAOBF-BITWWPEZSA-N; KEGG C17633
Schizonepetoside A (cpd17750): formula C16H26O7, charge 0; SMILES C/C(=C\OC1OC(CO)C(O)C(O)C1O)C1CCC(C)CC1=O; InChIKey CMULNSPKSRFQAF-VQHVLOKHSA-N; KEGG C17634
Schizonepetoside B (cpd17751): formula C16H26O7, charge 0; SMILES CC1CCC(C2(C)COC3OC(CO)C(O)C(O)C3O2)C(=O)C1; InChIKey ZJJQMILJDZZZHQ-UHFFFAOYSA-N; KEGG C17635